Organism: Methylobacterium nodulans (strain LMG 21967 / CNCM I-2342 / ORS 2060)

Sub-pathway: orotate from (S)-dihydroorotate (quinone route)
Step 1 of 1: Dihydroorotate dehydrogenase (quinone), gene pyrD (Mnod_4535), UniProt B8ID11, EC 1.3.5.2
  (S)-dihydroorotate + a quinone = orotate + a quinol [RHEA:30187]
  Cofactors: FMN
  Location: Cell membrane; Peripheral membrane protein
  Function: Catalyzes the conversion of dihydroorotate to orotate with quinone as electron acceptor.
  Evidence for the pathway: by sequence model

Sub-pathway: UMP from orotate
Step 1 of 2: Orotate phosphoribosyltransferase, gene pyrE (Mnod_0034), UniProt B8IT23, EC 2.4.2.10
  orotidine 5'-phosphate + diphosphate = orotate + 5-phospho-alpha-D-ribose 1-diphosphate [RHEA:10380]
  Cofactors: Mg(2+)
  Function: Catalyzes the transfer of a ribosyl phosphate group from 5-phosphoribose 1-diphosphate to orotate, leading to the formation of orotidine monophosphate (OMP).
  Evidence for the pathway: by sequence model
Step 2 of 2: Orotidine 5'-phosphate decarboxylase, gene pyrF (Mnod_4816), UniProt B8IFW8, EC 4.1.1.23
  orotidine 5'-phosphate + H(+) = UMP + CO2 [RHEA:11596]
  Function: Catalyzes the decarboxylation of orotidine 5'-monophosphate (OMP) to uridine 5'-monophosphate (UMP).
  Evidence for the pathway: by sequence model

Pathway: UMP biosynthesis via de novo pathway (pyrimidine metabolism) in Methylobacterium nodulans (strain LMG 21967 / CNCM I-2342 / ORS 2060).
